Relations of Homo sapiens ANKRD45 in Comparative Toxicogenomics Database, through Pathway Commons
This database curates links between chemicals and genes. Its gene-to-gene pairs are inferred by rule, often only because both genes are linked to the same chemical, so the cited papers may not show a direct effect.

ANKRD45 is affected by CGP 52608 [PMID 28238834]; all-trans-retinoic acid [PMID 33167477]; benzo[a]pyrene [PMID 27901495]; bisphenol A [PMID 31601247]; dioxygen [PMID 26516004]; fulvestrant [PMID 31601247]; nitrogen dioxide [PMID 29935799]; valproic acid [PMID 25979313, 29154799]; vorinostat [PMID 27188386].
ANKRD45 is in a complex with RORA.